UDP-N-acetyl-alpha-D-glucosamine biosynthesis in Psychrobacter cryohalolentis (strain ATCC BAA-1226 / DSM 17306 / VKM B-2378 / K5)

Class: Nucleotide-sugar biosynthesis

Sub-pathway: N-acetyl-alpha-D-glucosamine 1-phosphate from alpha-D-glucosamine 6-phosphate (route II)
Step 2 of 2: Bifunctional protein GlmU, gene glmU (Pcryo_2396), UniProt Q1Q830, EC 2.7.7.23, 2.3.1.157
  alpha-D-glucosamine 1-phosphate + acetyl-CoA = N-acetyl-alpha-D-glucosamine 1-phosphate + CoA + H(+) [RHEA:13725]
  N-acetyl-alpha-D-glucosamine 1-phosphate + UTP + H(+) = UDP-N-acetyl-alpha-D-glucosamine + diphosphate [RHEA:13509]
  Cofactors: Mg(2+)
  Location: Cytoplasm
  Function: Catalyzes the last two sequential reactions in the de novo biosynthetic pathway for UDP-N-acetylglucosamine (UDP-GlcNAc). The C-terminal domain catalyzes the transfer of acetyl group from acetyl coenzyme A to glucosamine-1-phosphate (GlcN-1-P) to produce N-acetylglucosamine-1-phosphate (GlcNAc-1-P), which is converted into UDP-GlcNAc by the transfer of uridine 5-monophosphate (from uridine 5-triphosphate), a reaction catalyzed by the N-terminal domain.
  Evidence for the pathway: by sequence model

Sub-pathway: UDP-N-acetyl-alpha-D-glucosamine from N-acetyl-alpha-D-glucosamine 1-phosphate
Step 1 of 1: Bifunctional protein GlmU, gene glmU (Pcryo_2396), UniProt Q1Q830, EC 2.7.7.23, 2.3.1.157
  alpha-D-glucosamine 1-phosphate + acetyl-CoA = N-acetyl-alpha-D-glucosamine 1-phosphate + CoA + H(+) [RHEA:13725]
  N-acetyl-alpha-D-glucosamine 1-phosphate + UTP + H(+) = UDP-N-acetyl-alpha-D-glucosamine + diphosphate [RHEA:13509]
  Cofactors: Mg(2+)
  Location: Cytoplasm
  Function: Catalyzes the last two sequential reactions in the de novo biosynthetic pathway for UDP-N-acetylglucosamine (UDP-GlcNAc). The C-terminal domain catalyzes the transfer of acetyl group from acetyl coenzyme A to glucosamine-1-phosphate (GlcN-1-P) to produce N-acetylglucosamine-1-phosphate (GlcNAc-1-P), which is converted into UDP-GlcNAc by the transfer of uridine 5-monophosphate (from uridine 5-triphosphate), a reaction catalyzed by the N-terminal domain.
  Evidence for the pathway: by sequence model
